Curated chemical-gene interactions, Comparative Toxicogenomics Database
Organism: Homo sapiens

Interactions in context:
- the compound inhibits the reaction [VEGFA protein results in increased expression of FGF2 protein] (PMID 20643105)
- the compound inhibits the reaction [VEGFA protein results in increased expression of HGF protein] (PMID 20643105)
- the compound inhibits the reaction [VEGFA protein results in increased expression of VEGFA protein] (PMID 20643105)

Effects on cell and tissue processes:
- the compound inhibits the reaction [VEGFA protein results in increased endothelial tube morphogenesis], in Human Umbilical Vein Endothelial Cells, Cells, Cultured (PMID 20643105)
- the compound inhibits the reaction [VEGFA protein results in increased positive regulation of cell migration by vascular endothelial growth factor signaling pathway], in Human Umbilical Vein Endothelial Cells, Cells, Cultured (PMID 20643105)
- the compound results in decreased positive regulation of cell population proliferation, in Human Umbilical Vein Endothelial Cells (PMID 20643105)
- the compound results in decreased positive regulation of cell population proliferation, in Cell Line, Tumor (PMID 20643105)
- the compound results in decreased positive regulation of cell population proliferation, in HEK293 Cells (PMID 20643105)
- the compound results in decreased positive regulation of cell population proliferation, in HeLa Cells (PMID 20643105)

Compound: oxilofrine (MeSH C026055)
